Organism: Homo sapiens
Source: PhosphoSitePlus regulatory sites

Modified sites with a known effect (3):
- S2077 phosphorylation: KPIFRVEsQKRDSFH | function: molecular association, regulation | process: cell motility, induced | protein binding: LRCH1 (disrupted) | PMID 28028151
- S2082 phosphorylation: VESQKRDsFHRSSFR | function: molecular association, regulation | process: cell motility, induced | protein binding: LRCH1 (disrupted) | PMID 28028151
- S2087 phosphorylation: RDSFHRSsFRKCETQ | function: molecular association, regulation | process: cell motility, induced | protein binding: LRCH1 (disrupted) | PMID 28028151

Protein: DOCK8 (dedicator of cytokinesis 8)
Protein type: GEF; GEF, misc.; Motility/polarity/chemotaxis
UniProt: Q8NF50
